Complex: BIRC5-XIAP complex
Species: Homo sapiens
Database: CORUM
Description: Formation of a BIRC5(survivin)-XIAP complex promotes increased XIAP stability against ubiquitination/proteasomal destruction and synergistic inhibition of apo- ptosis.
Synonyms: Survivin-XIAP complex
Functions: proteasomal protein catabolic process; regulation of apoptotic process
Cell line: MCF-7 cells
Purification: coimmunoprecipitation
Reference: PMID 15218035

Subunits (2):
- BIRC5 (baculoviral IAP repeat containing 5): Baculoviral IAP repeat-containing protein 5
- XIAP (X-linked inhibitor of apoptosis): E3 ubiquitin-protein ligase XIAP
